Curated chemical-gene interactions, Comparative Toxicogenomics Database
Organism: Ostrinia furnacalis

Interactions in context:
- [the compound results in decreased susceptibility to the compound] which results in increased expression of APN1 mRNA (PMID 28808417)

Effects on cell and tissue processes:
- the compound results in decreased response to insecticide, in Body Regions (PMID 28808417)
- [the compound results in decreased response to insecticide] which results in decreased susceptibility to the compound, in Body Regions (PMID 28808417)

Compound: insecticidal crystal protein, Bacillus Thuringiensis (MeSH C030956)
